Type: protein
Organism: Homo sapiens

Curated causal relations that act on it:
- HDAC2 (Histone deacetylase 2) represses the expression of [this protein] by transcriptional regulation (indirect).
  Evidence (PMID 19010907; Mus musculus): We show an interaction between Snail and HDAC2 and the binding of HDAC2 to the 15-PGDH promoter. These data suggest that class I HDACs, specifically HDAC2, and the transcriptional repressor Snail play a central role in the suppression of 15-PGDH expression.
- SNAI1 (Zinc finger protein SNAI1) represses the expression of [this protein] by transcriptional regulation (indirect).
  Evidence (PMID 19010907; Mus musculus): We show an interaction between Snail and HDAC2 and the binding of HDAC2 to the 15-PGDH promoter. These data suggest that class I HDACs, specifically HDAC2, and the transcriptional repressor Snail play a central role in the suppression of 15-PGDH expression.
- SNAI2 (Zinc finger protein SNAI2) represses the expression of [this protein] by transcriptional regulation (indirect).
  Evidence (PMID 17575121; Homo sapiens, non-small cell lung adenocarcinoma cell line): the Slug protein, but not ZEB1, binds to the PGDH promoter and represses transcription.

Regulated entity: HPGD
Identifier: P15428
Protein name: 15-hydroxyprostaglandin dehydrogenase [NAD(+)]